Reaction: propidium iodide (MNXM160535) [side 1] = propidium iodide (MNXM160535) [side 2]
Mass and charge balanced. Transport between compartments.

The same reaction in each source database:
- ModelSEED: propidium iodide [inside] = propidium iodide [outside]

Names: TrnRxn_cpd30707

Source identifiers: ModelSEED rxn39121
MetaNetX MNXR182729
